iCstr1115FB23 (BioModels MODEL2304270002): Valine, leucine and isoleucine degradation
Organism: Corynebacterium striatum
12 reactions and 15 genes.

1. 3-hydroxyacyl-CoA dehydratase (3-hydroxyisobutyryl-CoA) (mitochondria) (ECOAH12), EC 4.2.1.17
   2-Methylprop-2-enoyl-CoA + H2O → (S)-3-Hydroxyisobutyryl-CoA  (default)
   Genes: I6I72_RS07990 [I6I72_07990] or I6I72_RS08000 [I6I72_08000] or I6I72_RS09200 [I6I72_09200] or I6I72_RS02450 [I6I72_02450]
   Rhea 31175, 31176; KEGG R04224; MetaNetX MNXR138263

2. 2 Methylprop 2 enoyl CoA  2 Methylbut 2 enoyl CoA (ECOAH9ir), EC 4.2.1.17
   Trans-2-Methylbut-2-enoyl-CoA + H2O → (S)-3-Hydroxy-2-methylbutyryl-CoA  (default)
   Genes: I6I72_RS07990 [I6I72_07990] or I6I72_RS08000 [I6I72_08000] or I6I72_RS09200 [I6I72_09200] or I6I72_RS02450 [I6I72_02450]
   Rhea 31119, 31120; KEGG R04204; MetaNetX MNXR97894

3. 3 hydroxyacyl CoA dehydrogenase  2 Methylacetoacetyl CoA (HACD9), EC 1.1.1.178, 1.1.1.35
   (S)-3-Hydroxy-2-methylbutyryl-CoA + NAD+ ⇌ 2-Methyl-3-acetoacetyl-CoA + H+ + NADH  (default)
   Genes: fabG [I6I72_10525] or I6I72_RS02425 [I6I72_02425] or I6I72_RS13870 [I6I72_03820]
   Rhea 13281, 13282; KEGG R04203; MetaNetX MNXR100550

4. 2-Methylacetyl-CoA thiolase (MACCOAT), EC 2.3.1.16, 2.3.1.9
   2-Methyl-3-acetoacetyl-CoA + CoA → Acetyl-CoA + Propanoyl-CoA  (default)
   Genes: I6I72_RS09545 [I6I72_09545] or I6I72_RS02460 [I6I72_02460]
   Rhea 30719, 30720; KEGG R00927; MetaNetX MNXR95195

5. Acetyl-CoA C-acetyltransferase (ACACT1r), EC 2.3.1.9
   2 Acetyl-CoA ⇌ Acetoacetyl-CoA + CoA  (default)
   Genes: I6I72_RS07995 [I6I72_07995] or I6I72_RS02460 [I6I72_02460] or I6I72_RS03815 [I6I72_03815]
   Rhea 21036, 21037; KEGG R00238; MetaNetX MNXR95194

6. Propionyl-CoA carboxylase (PPCOAC), EC 6.4.1.3
   ATP + Bicarbonate + Propanoyl-CoA → ADP + H+ + (S)-Methylmalonyl-CoA + Phosphate  (default)
   Genes: I6I72_RS03985 [I6I72_03985] and I6I72_RS04030 [I6I72_04030]
   Rhea 23720, 23721; KEGG R01859; MetaNetX MNXR103100

7. 3-Methylbutanoyl-CoA:(acceptor) 2,3-oxidoreductase (MBCOAi), EC 1.3.8.4, 1.3.8.7, 1.3.99.10
   FAD + Isovaleryl-CoA ⇌ 3-Methylbut-2-enoyl-CoA + FADH2 + 2 H+  (default)
   Rhea 12276, 12277; KEGG R04095; MetaNetX MNXR95318

8. Methylmalonate semialdehyde dehydrogenase (MMSAD1), EC 1.2.1.27
   2-Methyl-3-oxopropanoate + CoA + NAD+ → CO2 + NADH + Propanoyl-CoA  (default)
   Genes: I6I72_RS02405 [I6I72_02405]
   KEGG R00922; MetaNetX MNXR101662

9. Isoleucine transaminase (ILETA), EC 2.6.1.42
   2-Oxoglutarate + L-Isoleucine ⇌ (S)-3-Methyl-2-oxopentanoate + L-Glutamate  (default)
   Genes: I6I72_RS11490 [I6I72_11490]
   Rhea 24801, 24802; KEGG R02199; MetaNetX MNXR96228

10. Leucine transaminase (LEUTA), EC 2.6.1.42, 2.6.1.6, 2.6.1.67
   2-Oxoglutarate + L-Leucine ⇌ 4-Methyl-2-oxopentanoate + L-Glutamate  (default)
   Genes: I6I72_RS11490 [I6I72_11490]
   Rhea 18321, 18322; KEGG R01090; MetaNetX MNXR96229

11. Leucine transaminase (irreversible) (LEUTAi), EC 2.6.1.42, 2.6.1.6, 2.6.1.67
   4-Methyl-2-oxopentanoate + L-Glutamate → 2-Oxoglutarate + L-Leucine  (default)
   Rhea 18321, 18322; KEGG R01090; MetaNetX MNXR96229

12. Valine transaminase (VALTA), EC 2.6.1.42, 2.6.1.6
   2-Oxoglutarate + L-Valine ⇌ 3-Methyl-2-oxobutanoate + L-Glutamate  (default)
   Genes: I6I72_RS11490 [I6I72_11490]
   Rhea 24813, 24814; KEGG R01214; MetaNetX MNXR96230

Genes: I6I72_RS07995, I6I72_RS02460, I6I72_RS03815, I6I72_RS07990, I6I72_RS08000, I6I72_RS09200, I6I72_RS02450, fabG, I6I72_RS02425, I6I72_RS13870, I6I72_RS11490, I6I72_RS09545, I6I72_RS02405, I6I72_RS03985, I6I72_RS04030